Nanomaterial‐enabled mechanisms for promoting Treg‐mediated immune tolerance in both autoimmune and transplant contexts
Regulatory T Cells and Nanomaterials: Dual Perspectives in Therapeutics and Immunomodulation. Yiyin Chen, et al. Small Sci. 2026 Jan;6(1). PMC12798795, F1

Nanomaterial‐enabled mechanisms for promoting Treg‐mediated immune tolerance in both autoimmune and transplant contexts. The figure is depicted through two complementary strategies: (a) reprogramming of APCs and (b) direct conditioning of T cells. In the first approach, nanomaterials reprogram APCs toward a tolerogenic phenotype. NPs delivering specific autoantigens to APCs promote presentation, augmenting Treg priming. These carriers co‐deliver immunomodulators (aVD3, PHCCC, NF‐κB inhibitors), genetic regulators (ASOs against CD40/CD80/CD86; CRISPR/Cas9 components such as gRNAs to costimulatory pathways), immune‐modulating biologics (anti‐CD40L antibodies, PDNI), and PD‐L1 mRNA. Collectively, these interventions suppress APC activation, downregulate co‐stimulatory ligands, and skew cytokine output toward an anti‐inflammatory profile. Finally, activation of the AhR pathway by NP‐delivered ligands (e.g., ITE) consolidates tolerogenic APC programming: ligand‐bound cytosolic AhR (released from Hsp90/XAP2/p23 complexes) translocates to the nucleus, dimerizes with ARNT and, together with CBP/p300, drives XRE‐dependent transcription of immunoregulatory genes, thereby promoting tolerogenic APC phenotypes. In the second approach, nanomaterials directly condition T cells. Antigen‐specific pMHC displayed by nanomaterials engages the TCR‐CD3 complex on T cells, skewing differentiation toward a regulatory phenotype. Co‐delivery of IL‐2 and TGF‐ via nanoparticles (NPs) activates IL‐2R‐JAK1/3‐STAT5 together with TGF‐βR‐SMAD2/3, thereby inducing and stabilizing FOXP3. The DNA methyltransferase inhibitor 5‐azaC, delivered by NPs, reinforces Treg commitment by demethylating CNS2/TSDR at the FOXP3 locus. PD‐L1‐Fc presented by NPs engages PD‐1 on T cells to deliver inhibitory signaling that induces anergy or supports conversion of conventional CD4+ T cells into induced Tregs. Additionally, rapamycin‐loaded NPs release rapamycin to inhibit mTORC1, preferentially promoting Treg differentiation. Created in BioRender. Chen, Y. (2025) https://BioRender.com/dg1lyk7. Abbreviations: APCs, antigen‐presenting cells; Treg, regulatory T cell; pMHC, peptide‐MHC; 5‐azaC, 5‐azacytidine; aVD3, 1,25‐dihydroxyvitamin D3; AhR, aryl hydrocarbon receptor; ARNT, aryl hydrocarbon receptor nuclear translocator; ASO, antisense oligonucleotide; gRNA, guide RNA; Hsp90, heat‐shock protein‐90; IKK, IκB kinase; IL‐2, interleukin‐2; mRNA, messenger RNA; mTORC1, mechanistic target of rapamycin complex‐1; NF‐κB, nuclear factor κB; NP, nanoparticle; PD‐L1, programmed death‐ligand‐1; PDNI, polydopamine nanoparticle; TCR, T‐cell receptor; TGF‐β, transforming growth factor‐β; XRE, xenobiotic response element

Automatic matches of the figure's words to Homo sapiens gene names (unchecked): AHR, ARNT, APC, CD86, CD80, CD4, DEPTOR, MLST8, FOXP3
